Organism: Homo sapiens
Type: enzyme
EC: 3.6.-.-
Location: Mitochondrion (Probable)
General function: Involved in nucleotide binding
Specific function: Probable GTPase. May function as chaperone. May be involved in the transport of cobalamin (Cbl) into mitochondria for the final steps of adenosylcobalamin (AdoCbl) synthesis
Domains: ArgK (PF03308)

Associated metabolites:
Cyanocobalamin (PMID 17139284, 17016423, 15523652, 16697227); Cobalamin; Adenosylcobalamin; Hydroxocobalamin (PMID 17139284, 17016423, 20301409)

Gene Ontology:
Function: nucleoside-triphosphatase activity; binding; nucleotide binding; catalytic activity; hydrolase activity; hydrolase activity, acting on acid anhydrides; hydrolase activity, acting on acid anhydrides, in phosphorus-containing anhydrides; pyrophosphatase activity

References:
PMID 14702039, PMID 15489334, PMID 12438653, PMID 15523652, PMID 15308131

Protein: Methylmalonic aciduria type A protein, mitochondrial (gene MMAA, UniProt Q8IVH4, HMDBP03093, locus 4q31.21)